Organism: Homo sapiens

Receptors in cell-cell communication lists:
- xxx: listed by Kirouac 2010

Ligand: selectin L (SELL / lymphocyte adhesion molecule 1)